Organism: Thermococcus kodakarensis (strain ATCC BAA-918 / JCM 12380 / KOD1) (Pyrococcus kodakaraensis (strain KOD1))

Sub-pathway: uracil from uridine (phosphorylase route)
Step 1 of 1: Uridine phosphorylase, gene udp (TK1479), UniProt Q5JJC1, EC 2.4.2.3
  uridine + phosphate = alpha-D-ribose 1-phosphate + uracil [RHEA:24388] PMID:25822915
  Location: Cytoplasm
  Function: Catalyzes the reversible phosphorylytic cleavage of uridine to uracil and ribose-1-phosphate.
  Evidence for the pathway: by similarity

Sub-pathway: UMP from uracil
Step 1 of 1: Uracil phosphoribosyltransferase, gene upp (TK1287), UniProt Q5JGQ6, EC 2.4.2.9
  UMP + diphosphate = 5-phospho-alpha-D-ribose 1-diphosphate + uracil [RHEA:13017]
  Cofactors: Mg(2+)
  Regulation: Allosterically activated by GTP.
  Function: Catalyzes the conversion of uracil and 5-phospho-alpha-D-ribose 1-diphosphate (PRPP) to UMP and diphosphate.
  Evidence for the pathway: by sequence model

Pathway: UMP biosynthesis via salvage pathway (pyrimidine metabolism) in Thermococcus kodakarensis (strain ATCC BAA-918 / JCM 12380 / KOD1) (Pyrococcus kodakaraensis (strain KOD1)).
